Biosynthesis of tundrenone in Methylobacter tundripaludum 21/22

Organism: Methylobacter tundripaludum 21/22 (NCBI taxon 1408450)
Biosynthetic class: other
Locus: NZ_JMLA01000001.1, positions 833380-853163. Evidence linking the locus to the compound: Knock-out studies; Gene expression correlated with compound production
Annotation: completeness unknown, quality questionable.

Compounds
- tundrenone: C22H28O8, 420.1784 Da; SMILES O[C@@H]1C=CC([C@](C2)([H])[C@H]1OC(C(OCC(C(O)C(CCCCC)=O)=C)=O)=C)=C(O)C2=O; structure evidence: NMR; Mass spectrometry

Genes, in cluster order
- T451_RS0104065 (WP_160171839.1; 223 aa, + strand): HAD-IB family hydrolase
- T451_RS0104070 (WP_027148169.1; 383 aa, + strand): hypothetical protein
- T451_RS0104075 (WP_027148170.1; 232 aa, + strand): AfsA-related hotdog domain-containing protein. predicted role: biosynthetic; domains AfsA
- T451_RS0104080 (WP_027148171.1; 531 aa, + strand): FAD-dependent monooxygenase. predicted role: biosynthetic, additional
- T451_RS0104085 (WP_027148172.1; 329 aa, + strand): aldo/keto reductase. predicted role: biosynthetic, additional
- T451_RS0104090 (WP_027148173.1; 513 aa, + strand): MDR family MFS transporter. predicted role: transport
- T451_RS23295 (WP_051604059.1; 391 aa, + strand): HlyD family secretion protein. predicted role: transport
- T451_RS0104100 (WP_006890610.1; 80 aa, + strand): acyl carrier protein. predicted role: biosynthetic, additional; domain order PP-binding
- T451_RS0104105 (WP_027148175.1; 437 aa, + strand): hypothetical protein. predicted role: biosynthetic, additional; domain order Condensation_DCL
- tunJ (T451_RS23300, WP_027148176.1; 533 aa, + strand): Acyl-CoA ligase. role: scaffold biosynthesis (shown by knock-out); domain order AMP-binding
- T451_RS0104115 (WP_027148177.1; 272 aa, + strand): alpha/beta hydrolase. predicted role: biosynthetic, additional; domains PF00561, Abhydrolase_6
- T451_RS0104120 (WP_235202197.1; 456 aa, + strand): TolC family outer membrane protein. predicted role: transport
- T451_RS0104125 (WP_027148179.1; 340 aa, + strand): NAD(P)-dependent alcohol dehydrogenase. predicted role: biosynthetic, additional; domain order PKS_ER
- T451_RS0104130 (WP_081813268.1; 567 aa, + strand): chorismate-binding protein. predicted role: biosynthetic, additional
- T451_RS0104135 (WP_027148181.1; 214 aa, + strand): aminodeoxychorismate/anthranilate synthase component II. predicted role: biosynthetic, additional
- T451_RS0104140 (WP_027148182.1; 215 aa, + strand): glutathione S-transferase. predicted role: biosynthetic, additional; domains GST_N_3
- T451_RS0104145 (WP_036304852.1; 141 aa, - strand): DUF4902 domain-containing protein
- mbaR (T451_RS0104150, WP_006890625.1; 236 aa, + strand): LuxR family transcriptional regulator. role: regulation (shown by other in vivo study; activity assay)

References: PMID 29361220, PMID 27994019